Peptidoglycan biosynthesis in Streptococcus pyogenes serotype M3 (strain ATCC BAA-595 / MGAS315)

Class: Cell wall biogenesis

Member: D-alanine--D-alanine ligase, gene ddl (SpyM3_1084), UniProt P0DA50, EC 6.3.2.4
  2 D-alanine + ATP = D-alanyl-D-alanine + ADP + phosphate + H(+) [RHEA:11224]
  Cofactors: Mg(2+), Mn(2+)
  Location: Cytoplasm
  Function: Cell wall formation.
  Evidence for the pathway: by sequence model
Member: Phospho-N-acetylmuramoyl-pentapeptide-transferase, gene mraY (SpyM3_1400), UniProt P0DB42, EC 2.7.8.13
  UDP-N-acetyl-alpha-D-muramoyl-L-alanyl-gamma-D-glutamyl-L-lysyl-D-alanyl-D-alanine + di-trans,octa-cis-undecaprenyl phosphate = Mur2Ac(oyl-L-Ala-gamma-D-Glu-L-Lys-D-Ala-D-Ala)-di-trans,octa-cis-undecaprenyl diphosphate + UMP [RHEA:21920]
  Cofactors: Mg(2+)
  Location: Cell membrane; Multi-pass membrane protein
  Evidence for the pathway: by sequence model
Member: UDP-N-acetylglucosamine 1-carboxyvinyltransferase 1, gene murA1 (SpyM3_0502), UniProt P0DC44, EC 2.5.1.7
  phosphoenolpyruvate + UDP-N-acetyl-alpha-D-glucosamine = UDP-N-acetyl-3-O-(1-carboxyvinyl)-alpha-D-glucosamine + phosphate [RHEA:18681]
  Location: Cytoplasm
  Evidence for the pathway: by sequence model
Member: UDP-N-acetylglucosamine 1-carboxyvinyltransferase 2, gene murA2 (SpyM3_1033), UniProt P0DC46, EC 2.5.1.7
  phosphoenolpyruvate + UDP-N-acetyl-alpha-D-glucosamine = UDP-N-acetyl-3-O-(1-carboxyvinyl)-alpha-D-glucosamine + phosphate [RHEA:18681]
  Location: Cytoplasm
  Evidence for the pathway: by sequence model
Member: UDP-N-acetylenolpyruvoylglucosamine reductase, gene murB (SpyM3_0763), UniProt P0DC48, EC 1.3.1.98
  UDP-N-acetyl-alpha-D-muramate + NADP(+) = UDP-N-acetyl-3-O-(1-carboxyvinyl)-alpha-D-glucosamine + NADPH + H(+) [RHEA:12248]
  Cofactors: FAD
  Location: Cytoplasm
  Function: Cell wall formation.
  Evidence for the pathway: by sequence model
Member: UDP-N-acetylmuramate--L-alanine ligase, gene murC (SpyM3_0252), UniProt P0DC50, EC 6.3.2.8
  UDP-N-acetyl-alpha-D-muramate + L-alanine + ATP = UDP-N-acetyl-alpha-D-muramoyl-L-alanine + ADP + phosphate + H(+) [RHEA:23372]
  Location: Cytoplasm
  Evidence for the pathway: by sequence model
Member: UDP-N-acetylmuramoylalanine--D-glutamate ligase, gene murD (SpyM3_1176), UniProt P0DC52, EC 6.3.2.9
  UDP-N-acetyl-alpha-D-muramoyl-L-alanine + D-glutamate + ATP = UDP-N-acetyl-alpha-D-muramoyl-L-alanyl-D-glutamate + ADP + phosphate + H(+) [RHEA:16429]
  Location: Cytoplasm
  Function: Cell wall formation. Catalyzes the addition of glutamate to the nucleotide precursor UDP-N-acetylmuramoyl-L-alanine (UMA).
Member: UDP-N-acetylmuramoyl-L-alanyl-D-glutamate--L-lysine ligase, gene murE (SpyM3_0284), UniProt P0DC54, EC 6.3.2.7
  UDP-N-acetyl-alpha-D-muramoyl-L-alanyl-D-glutamate + L-lysine + ATP = UDP-N-acetyl-alpha-D-muramoyl-L-alanyl-gamma-D-glutamyl-L-lysine + ADP + phosphate + H(+) [RHEA:17969]
  Location: Cytoplasm
  Function: Catalyzes the addition of L-lysine to the nucleotide precursor UDP-N-acetylmuramoyl-L-alanyl-D-glutamate (UMAG) in the biosynthesis of bacterial cell-wall peptidoglycan.
  Evidence for the pathway: by sequence model
Member: UDP-N-acetylglucosamine--N-acetylmuramyl-(pentapeptide) pyrophosphoryl-undecaprenol N-acetylglucosamine transferase, gene murG (SpyM3_1175), UniProt P0DC56, EC 2.4.1.227
  Mur2Ac(oyl-L-Ala-gamma-D-Glu-L-Lys-D-Ala-D-Ala)-di-trans,octa-cis-undecaprenyl diphosphate + UDP-N-acetyl-alpha-D-glucosamine = beta-D-GlcNAc-(1->4)-Mur2Ac(oyl-L-Ala-gamma-D-Glu-L-Lys-D-Ala-D-Ala)-di-trans,octa-cis-undecaprenyl diphosphate + UDP + H(+) [RHEA:23192]
  Location: Cell membrane; Peripheral membrane protein; Cytoplasmic side
  Function: Cell wall formation. Catalyzes the transfer of a GlcNAc subunit on undecaprenyl-pyrophosphoryl-MurNAc-pentapeptide (lipid intermediate I) to form undecaprenyl-pyrophosphoryl-MurNAc-(pentapeptide)GlcNAc (lipid intermediate II).
  Evidence for the pathway: by sequence model
Member: Glutamate racemase, gene murI (SpyM3_0262), UniProt P0CZ88, EC 5.1.1.3
  L-glutamate = D-glutamate [RHEA:12813]
  Function: Provides the (R)-glutamate required for cell wall biosynthesis.
  Evidence for the pathway: by sequence model
